Caption: Overview of the fatty acid synthesis pathway (Kennedy pathway) from acetyl-CoA via ACCase. Enzymatic reactions involved: (1) ACCase; (2) malonyl-CoA : ACP transferase; steps 3–5, subsequent condensation reactions catalysed by (3) 3-ketoacyl ACP reductase; (4) 3-hydroxyacyl ACP dehydrase and (5) enoyl ACP reductase. ACP, acyl carrier protein; FFA, free fatty acid; G3P, glycerol-3-phosphate; lyso-PA, lyso-phosphatidic acid; TAG, triacylglycerides; DAG, diacylglycerides. Adapted from ) and .
Paper: Placing microalgae on the biofuels priority list: a review of the technological challenges. H. C. Greenwell, et al. J R Soc Interface. 2010 May 6;7(46):703-726. PMC2874236, F3
Pathway figure: Overview of the fatty acid synthesis pathway (Kennedy pathway) from acetyl-CoA via ACCase
